a ganglioside Gal-GD1b + UDP-alpha-D-galactose = a ganglioside GalGal-GD1b + UDP + H(+)
Rhea reaction RHEA:79747

Left side:
- a ganglioside Gal-GD1b [α-D-galactosyl-(1→3)-β-D-galactosyl-(1→3)-N-acetyl-β-D-galactosaminyl-(1→4)-[N-acetyl-α-neuraminosyl-(2→8)-N-acetyl-α-neuraminosyl-(2→3)]-β-D-galactosyl-(1→4)-β-D-glucosyl-(1↔1')-ceramide(2−)]: CHEBI:141776; formula C58H92N4O44R2, charge -2; SMILES [1*][C@@H](O)[C@H](CO[C@@H]1O[C@H](CO)[C@@H](O[C@@H]2O[C@H](CO)[C@H](O[C@@H]3O[C@H](CO)[C@H](O)[C@H](O[C@@H]4O[C@H](CO)[C@H](O)[C@H](O[C@H]5O[C@H](CO)[C@H](O)[C@H](O)[C@H]5O)[C@H]4O)[C@H]3NC(C)=O)[C@H](O[C@]3(C(=O)[O-])C[C@H](O)[C@@H](NC(C)=O)[C@H]([C@H](O)[C@@H](CO)O[C@]4(C(=O)[O-])C[C@H](O)[C@@H](NC(C)=O)[C@H]([C@H](O)[C@H](O)CO)O4)O3)[C@H]2O)[C@H](O)[C@H]1O)NC([2*])=O
- UDP-alpha-D-galactose [UDP-α-D-galactose(2−)]: CHEBI:66914; formula C15H22N2O17P2, charge -2; SMILES O=c1ccn([C@@H]2O[C@H](COP(=O)([O-])OP(=O)([O-])O[C@H]3O[C@H](CO)[C@H](O)[C@H](O)[C@H]3O)[C@@H](O)[C@H]2O)c(=O)[nH]1
Right side:
- a ganglioside GalGal-GD1b [α-D-galactosyl-(1→3)-α-D-galactosyl-(1→3)-β-D-galactosyl-(1→3)-N-acetyl-β-D-galactosaminyl-(1→4)-[N-acetyl-α-neuraminosyl-(2→8)-N-acetyl-α-neuraminosyl-(2→3)]-β-D-galactosyl-(1→4)-β-D-glucosyl-(1↔1')-ceramide(2−)]: CHEBI:141785; formula C64H102N4O49R2, charge -2; SMILES [1*][C@@H](O)[C@H](CO[C@@H]1O[C@H](CO)[C@@H](O[C@@H]2O[C@H](CO)[C@H](O[C@@H]3O[C@H](CO)[C@H](O)[C@H](O[C@@H]4O[C@H](CO)[C@H](O)[C@H](O[C@H]5O[C@H](CO)[C@H](O)[C@H](O[C@H]6O[C@H](CO)[C@H](O)[C@H](O)[C@H]6O)[C@H]5O)[C@H]4O)[C@H]3NC(C)=O)[C@H](O[C@]3(C(=O)[O-])C[C@H](O)[C@@H](NC(C)=O)[C@H]([C@H](O)[C@@H](CO)O[C@]4(C(=O)[O-])C[C@H](O)[C@@H](NC(C)=O)[C@H]([C@H](O)[C@H](O)CO)O4)O3)[C@H]2O)[C@H](O)[C@H]1O)NC([2*])=O
- UDP [UDP(3−)]: CHEBI:58223; formula C9H11N2O12P2, charge -3; SMILES O=c1ccn([C@@H]2O[C@H](COP(=O)([O-])OP(=O)([O-])[O-])[C@@H](O)[C@H]2O)c(=O)[nH]1
- H(+) [hydron]: CHEBI:15378; formula H, charge 1; SMILES [H+]
Reaction SMILES (left to right): [1*][C@@H](O)[C@H](CO[C@@H]1O[C@H](CO)[C@@H](O[C@@H]2O[C@H](CO)[C@H](O[C@@H]3O[C@H](CO)[C@H](O)[C@H](O[C@@H]4O[C@H](CO)[C@H](O)[C@H](O[C@H]5O[C@H](CO)[C@H](O)[C@H](O)[C@H]5O)[C@H]4O)[C@H]3NC(C)=O)[C@H](O[C@]3(C(=O)[O-])C[C@H](O)[C@@H](NC(C)=O)[C@]([H])([C@H](O)[C@@H](CO)O[C@]4(C(=O)[O-])C[C@H](O)[C@@H](NC(C)=O)[C@]([H])([C@H](O)[C@H](O)CO)O4)O3)[C@H]2O)[C@H](O)[C@H]1O)NC([2*])=O.O=C1C=CN([C@@H]2O[C@H](COP(=O)([O-])OP(=O)([O-])O[C@H]3O[C@H](CO)[C@H](O)[C@H](O)[C@H]3O)[C@@H](O)[C@H]2O)C(=O)N1>>[1*][C@@H](O)[C@H](CO[C@@H]1O[C@H](CO)[C@@H](O[C@@H]2O[C@H](CO)[C@H](O[C@@H]3O[C@H](CO)[C@H](O)[C@H](O[C@@H]4O[C@H](CO)[C@H](O)[C@H](O[C@H]5O[C@H](CO)[C@H](O)[C@H](O[C@H]6O[C@H](CO)[C@H](O)[C@H](O)[C@H]6O)[C@H]5O)[C@H]4O)[C@H]3NC(C)=O)[C@H](O[C@]3(C(=O)[O-])C[C@H](O)[C@@H](NC(C)=O)[C@]([H])([C@H](O)[C@@H](CO)O[C@]4(C(=O)[O-])C[C@H](O)[C@@H](NC(C)=O)[C@]([H])([C@H](O)[C@H](O)CO)O4)O3)[C@H]2O)[C@H](O)[C@H]1O)NC([2*])=O.O=C1C=CN([C@@H]2O[C@H](COP(=O)([O-])OP(=O)([O-])[O-])[C@@H](O)[C@H]2O)C(=O)N1.[H+]
Status: preliminary, chemically balanced.
Comment: Both compounds have been experimentally shown but not their conversion. Based on the alpha-1,3 galactosyltransferase catalytic activity of enzymes such as A3GALT2 (U3KPV4) we infer this reaction takes place
General form of 1 reaction(s):
- a ganglioside Gal-GD1b (d18:1(4E)) + UDP-alpha-D-galactose = a ganglioside GalGal-GD1b (d18:1(4E)) + UDP + H(+) (RHEA:79751)
